Curated chemical-gene interactions, Comparative Toxicogenomics Database (part 7 of 28)
Organism: Homo sapiens

- 2-bromopalmitate inhibits the reaction [[the compound Chloride results in increased abundance of the compound] which results in increased palmitoylation of DHX15 protein] (PMID 38195004)
- [the compound Chloride results in increased abundance of the compound] which results in increased palmitoylation of DHX15 protein (PMID 38195004)
- Selenium inhibits the reaction [the compound results in decreased expression of DHX35 mRNA] (PMID 34773240)
- [the compound Chloride results in increased abundance of the compound] which results in increased expression of DHX36 mRNA (PMID 35301059)
- [the compound Chloride results in increased abundance of the compound] which results in increased expression of DHX40 mRNA (PMID 35301059)
- [the compound Chloride results in increased abundance of the compound] which results in decreased expression of DHX8 mRNA (PMID 35301059)
- [the compound Chloride results in increased abundance of the compound] which results in increased expression of DIABLO mRNA (PMID 35301059)
- [the compound Chloride results in increased abundance of the compound] which results in decreased expression of DIP2C-AS1 mRNA (PMID 35301059)
- [the compound Chloride results in increased abundance of the compound] which results in decreased expression of DIPK2B mRNA (PMID 35301059)
- 2-bromopalmitate inhibits the reaction [[the compound Chloride results in increased abundance of the compound] which results in increased palmitoylation of DKC1 protein] (PMID 38195004)
- [the compound Chloride results in increased abundance of the compound] which results in increased palmitoylation of DKC1 protein (PMID 38195004)
- [the compound Chloride results in increased abundance of the compound] which results in increased expression of DLAT mRNA (PMID 35301059)
- [the compound Chloride results in increased abundance of the compound] which results in decreased expression of DLD protein (PMID 33040242)
- [the compound Chloride results in increased abundance of the compound] which results in increased expression of DLD mRNA (PMID 35301059)
- [the compound Chloride results in increased abundance of the compound] which results in decreased expression of DLEU1 mRNA (PMID 35301059)
- [the compound Chloride results in increased abundance of the compound] which results in decreased expression of DLG2 mRNA (PMID 35301059)
- [the compound Chloride results in increased abundance of the compound] which results in decreased expression of DLG4 mRNA (PMID 35301059)
- [the compound Chloride results in increased abundance of the compound] which results in decreased expression of DLGAP1 mRNA (PMID 35301059)
- [the compound Chloride results in increased abundance of the compound] which results in decreased expression of DLGAP4 mRNA (PMID 35301059)
- [the compound Chloride results in increased abundance of the compound] which results in decreased expression of DLL4 mRNA (PMID 35301059)
- [the compound Chloride results in increased abundance of the compound] which results in decreased expression of DLX2 mRNA (PMID 35301059)
- [the compound Chloride results in increased abundance of the compound] which results in decreased expression of DLX4 mRNA (PMID 35301059)
- [the compound Chloride results in increased abundance of the compound] which results in increased expression of DMAC1 mRNA (PMID 35301059)
- [the compound Chloride results in increased abundance of the compound] which results in decreased expression of DMAC2 mRNA (PMID 35301059)
- [the compound Chloride results in increased abundance of the compound] which results in decreased expression of DMC1 mRNA (PMID 35301059)
- [the compound Chloride results in increased abundance of the compound] which results in decreased expression of DMD mRNA (PMID 35301059)
- [the compound Chloride results in increased abundance of the compound] which results in increased expression of DMPK mRNA (PMID 35301059)
- [the compound Chloride results in increased abundance of the compound] which results in decreased expression of DMTN mRNA (PMID 35301059)
- [the compound Chloride results in increased abundance of the compound] which results in increased expression of DMXL1 mRNA (PMID 35301059)
- [the compound Chloride results in increased abundance of the compound] which results in decreased expression of DNAAF9 mRNA (PMID 35301059)
- [the compound Chloride results in increased abundance of the compound] which results in decreased expression of DNAI1 mRNA (PMID 35301059)
- [the compound Chloride results in increased abundance of the compound] which results in increased expression of DNAJB1 mRNA (PMID 31738976, 35301059)
- [the compound Chloride results in increased abundance of the compound] which results in increased expression of DNAJB4 mRNA (PMID 35301059)
- [the compound Chloride results in increased abundance of the compound] which results in increased expression of DNAJC10 mRNA (PMID 35301059)
- 2-bromopalmitate inhibits the reaction [[the compound Chloride results in increased abundance of the compound] which results in increased palmitoylation of DNAJC13 protein] (PMID 38195004)
- [the compound Chloride results in increased abundance of the compound] which results in increased palmitoylation of DNAJC13 protein (PMID 38195004)
- [the compound Chloride results in increased abundance of the compound] which results in decreased expression of DNAJC15 mRNA (PMID 35301059)
- [the compound Chloride results in increased abundance of the compound] which results in decreased expression of DNAJC2 mRNA (PMID 35301059)
- [the compound Chloride results in increased abundance of the compound] which results in increased expression of DNAJC21 mRNA (PMID 35301059)
- [the compound Chloride results in increased abundance of the compound] which results in decreased expression of DNAJC27 mRNA (PMID 35301059)
- 2-bromopalmitate inhibits the reaction [[the compound Chloride results in increased abundance of the compound] which results in increased palmitoylation of DNAJC5 protein] (PMID 38195004)
- [the compound Chloride results in increased abundance of the compound] which results in increased palmitoylation of DNAJC5 protein (PMID 38195004)
- [the compound Chloride results in increased abundance of the compound] which results in increased expression of DNAJC9 mRNA (PMID 35301059)
- DNMT1 gene SNP affects the susceptibility to the compound (PMID 22382075)
- [the compound Chloride results in increased abundance of the compound] which results in decreased expression of DNMT3L mRNA (PMID 35301059)
- [the compound Chloride results in increased abundance of the compound] which results in decreased expression of DOCK5 mRNA (PMID 35301059)
- [the compound Chloride results in increased abundance of the compound] which results in decreased expression of DOCK6 mRNA (PMID 35301059)
- [the compound Chloride results in increased abundance of the compound] which results in increased expression of DOK6 mRNA (PMID 35301059)
- [the compound Chloride results in increased abundance of the compound] which results in decreased expression of DOK7 mRNA (PMID 35301059)
- [the compound Chloride results in increased abundance of the compound] which results in increased expression of DOP1A mRNA (PMID 35301059)
- 2-bromopalmitate inhibits the reaction [[the compound Chloride results in increased abundance of the compound] which results in increased palmitoylation of DOT1L protein] (PMID 38195004)
- [the compound Chloride results in increased abundance of the compound] which results in increased palmitoylation of DOT1L protein (PMID 38195004)
- [the compound Chloride results in increased abundance of the compound] which results in decreased expression of DPF3 mRNA (PMID 35301059)
- [the compound Chloride results in increased abundance of the compound] which results in increased expression of DPH2 mRNA (PMID 35301059)
- [the compound Chloride results in increased abundance of the compound] which results in decreased expression of DPH3P1 mRNA (PMID 35301059)
- [the compound Chloride results in increased abundance of the compound] which results in decreased expression of DPP10 mRNA (PMID 35301059)
- 2-bromopalmitate inhibits the reaction [[the compound Chloride results in increased abundance of the compound] which results in increased palmitoylation of DPP4 protein] (PMID 38195004)
- [the compound Chloride results in increased abundance of the compound] which results in increased palmitoylation of DPP4 protein (PMID 38195004)
- [the compound Chloride results in increased abundance of the compound] which results in increased expression of DPY19L1 mRNA (PMID 35301059)
- [the compound Chloride results in increased abundance of the compound] which results in increased expression of DPY19L4 mRNA (PMID 35301059)
- [the compound Chloride results in increased abundance of the compound] which results in increased expression of DRAM1 mRNA (PMID 35301059)
- [the compound Chloride results in increased abundance of the compound] which results in decreased expression of DRC8 mRNA (PMID 35301059)
- [the compound Chloride results in increased abundance of the compound] which results in decreased expression of DRP2 mRNA (PMID 35301059)
- [the compound Chloride results in increased abundance of the compound] which results in decreased expression of DSC1 mRNA (PMID 35301059)
- [the compound Chloride results in increased abundance of the compound] which results in decreased expression of DSCR10 mRNA (PMID 35301059)
- 2-bromopalmitate inhibits the reaction [[the compound Chloride results in increased abundance of the compound] which results in increased palmitoylation of DSG1 protein] (PMID 38195004)
- [the compound Chloride results in increased abundance of the compound] which results in increased palmitoylation of DSG1 protein (PMID 38195004)
- DSG1 protein binds to the compound (PMID 23896426)
- 2-bromopalmitate inhibits the reaction [[the compound Chloride results in increased abundance of the compound] which results in increased palmitoylation of DSG2 protein] (PMID 38195004)
- [the compound Chloride results in increased abundance of the compound] which results in increased palmitoylation of DSG2 protein (PMID 38195004)
- [the compound Chloride results in increased abundance of the compound] which results in decreased expression of DSG4 mRNA (PMID 35301059)
- 2-bromopalmitate inhibits the reaction [[the compound Chloride results in increased abundance of the compound] which results in increased palmitoylation of DSP protein] (PMID 38195004)
- [the compound Chloride results in increased abundance of the compound] which results in increased palmitoylation of DSP protein (PMID 38195004)
- DSP protein binds to the compound (PMID 23896426)
- [the compound Chloride results in increased abundance of the compound] which results in decreased expression of DSPP mRNA (PMID 35301059)
- [the compound Chloride results in increased abundance of the compound] which results in increased expression of DSTYK mRNA (PMID 35301059)
- [the compound Chloride results in increased abundance of the compound] which results in increased expression of DUS2 mRNA (PMID 35301059)
- [the compound Chloride results in increased abundance of the compound] which results in increased expression of DUSP1 mRNA (PMID 31738976)
- [the compound Chloride results in increased abundance of the compound] which results in increased expression of DUSP12 mRNA (PMID 35301059)
- [the compound Chloride results in increased abundance of the compound] which results in increased expression of DUSP13B mRNA (PMID 31738976)
- [the compound Chloride results in increased abundance of the compound] which results in increased expression of DUSP6 mRNA (PMID 35301059)
- [the compound Chloride results in increased abundance of the compound] which results in increased expression of DUT mRNA (PMID 31390735)
- [the compound Chloride results in increased abundance of the compound] which results in increased expression of DUX4 mRNA (PMID 35301059)
- [the compound Chloride results in increased abundance of the compound] which results in increased expression of DUXAP10 mRNA (PMID 34373904)
- DUXAP10 affects the reaction [[the compound Chloride results in increased abundance of the compound] which results in increased expression of GLI1 protein] (PMID 34373904)
- DUXAP10 affects the reaction [[the compound Chloride results in increased abundance of the compound] which results in increased expression of PTCH2 protein] (PMID 34373904)
- DUXAP10 affects the reaction [[the compound Chloride results in increased abundance of the compound] which results in increased expression of SHH protein] (PMID 34373904)
- DUXAP10 results in increased susceptibility to the compound (PMID 34373904)
- [the compound Chloride results in increased abundance of the compound] which results in increased expression of DYNC2H1 mRNA (PMID 35301059)
- [the compound Chloride results in increased abundance of the compound] which results in increased expression of DYNC2I1 mRNA (PMID 35301059)
- [the compound Chloride results in increased abundance of the compound] which results in decreased expression of DYSF mRNA (PMID 35301059)
- [the compound Chloride results in increased abundance of the compound] which results in increased expression of E2F4 mRNA (PMID 35301059)
- [the compound Chloride results in increased abundance of the compound] which results in decreased expression of E2F5 mRNA (PMID 35301059)
- [the compound Chloride results in increased abundance of the compound] which results in increased expression of EARS2 mRNA (PMID 35301059)
- [the compound Chloride results in increased abundance of the compound] which results in decreased expression of EBAG9 mRNA (PMID 35301059)
- Fulvestrant inhibits the reaction [the compound results in increased expression of EBAG9 mRNA] (PMID 31646340)
- [the compound Chloride results in increased abundance of the compound] which results in increased expression of EBLN2 mRNA (PMID 35301059)
- [the compound Chloride results in increased abundance of the compound] which results in increased expression of ECHS1 mRNA (PMID 35301059)
- [the compound Chloride results in increased abundance of the compound] which results in increased expression of ECI1 mRNA (PMID 35301059)
- [the compound Chloride results in increased abundance of the compound] which results in decreased expression of ECSCR mRNA (PMID 35301059)
- [the compound Chloride results in increased abundance of the compound] which results in decreased expression of EDA2R mRNA (PMID 35301059)
- [the compound Chloride results in increased abundance of the compound] which results in increased expression of EDC3 mRNA (PMID 35301059)
- [the compound Chloride results in increased abundance of the compound] which results in increased expression of EDEM1 mRNA (PMID 35301059)
- [the compound Chloride results in increased abundance of the compound] which results in increased expression of EDNRB mRNA (PMID 35301059)
- 2-bromopalmitate inhibits the reaction [[the compound Chloride results in increased abundance of the compound] which results in increased palmitoylation of EEA1 protein] (PMID 38195004)
- [the compound Chloride results in increased abundance of the compound] which results in increased palmitoylation of EEA1 protein (PMID 38195004)
- [the compound Chloride results in increased abundance of the compound] which results in increased expression of EEF1A2 mRNA (PMID 29741670)
- [the compound Chloride results in increased abundance of the compound] which results in increased expression of EEF1B2 mRNA (PMID 35301059)
- [the compound Chloride results in increased abundance of the compound] which results in increased expression of EEF1B2 protein (PMID 33040242)
- [the compound Chloride results in increased abundance of the compound] which results in decreased expression of EEIG1 mRNA (PMID 35301059)
- [the compound Chloride results in increased abundance of the compound] which results in decreased expression of EEIG2 mRNA (PMID 29741670)
- [the compound Chloride results in increased abundance of the compound] which results in increased expression of EFCAB11 mRNA (PMID 35301059)
- [the compound Chloride results in increased abundance of the compound] which results in increased expression of EFCAB13 mRNA (PMID 35301059)
- 2-bromopalmitate inhibits the reaction [[the compound Chloride results in increased abundance of the compound] which results in increased palmitoylation of EFCAB14 protein] (PMID 38195004)
- [the compound Chloride results in increased abundance of the compound] which results in increased palmitoylation of EFCAB14 protein (PMID 38195004)
- [the compound Chloride results in increased abundance of the compound] which results in decreased expression of EFCAB8 mRNA (PMID 35301059)
- [the compound Chloride results in increased abundance of the compound] which results in decreased expression of EFEMP2 mRNA (PMID 29741670)
- the compound inhibits the reaction [Fulvestrant results in increased expression of EFNA5 mRNA] (PMID 31646340)
- the compound promotes the reaction [EGF protein results in increased phosphorylation of MAPK1 protein] (PMID 26006730)
- the compound promotes the reaction [EGF protein results in increased phosphorylation of MAPK3 protein] (PMID 26006730)
- EGF protein affects the reaction [the compound affects the expression of MT2A protein] (PMID 28507149)
- EGF protein affects the reaction [the compound affects the expression of XAF1 protein] (PMID 28507149)
- EGF protein inhibits the reaction [the compound results in increased cleavage of PARP1 protein] (PMID 28507149)
- EGF protein promotes the reaction [the compound results in increased phosphorylation of MAPK1 protein] (PMID 26006730)
- EGF protein promotes the reaction [the compound results in increased phosphorylation of MAPK3 protein] (PMID 26006730)
- MT2A protein affects the reaction [EGF protein affects the reaction [the compound affects the expression of XAF1 protein]] (PMID 28507149)
- MT2A protein affects the reaction [EGF protein inhibits the reaction [the compound results in increased cleavage of PARP1 protein]] (PMID 28507149)
- 4-(6-bromo-1,3-benzodioxol-5-yl)-3a,4,5,9b-3H-cyclopenta(c)quinoline inhibits the reaction [[the compound Chloride results in increased abundance of the compound] which results in increased phosphorylation of EGFR protein] (PMID 31468104)
- acetovanillone inhibits the reaction [the compound results in increased phosphorylation of EGFR protein] (PMID 26514923)
- Acetylcysteine inhibits the reaction [the compound results in increased phosphorylation of EGFR protein] (PMID 26514923)
- [the compound Chloride results in increased abundance of the compound] promotes the reaction [SRC protein modified form binds to EGFR protein modified form] (PMID 31468104)
- [the compound Chloride results in increased abundance of the compound] which affects the phosphorylation of EGFR protein (PMID 36671501)
- [the compound Chloride results in increased abundance of the compound] which results in increased phosphorylation of EGFR protein (PMID 31468104)
- diphenyleneiodonium inhibits the reaction [the compound results in increased phosphorylation of EGFR protein] (PMID 26514923)
- EGFR mutant form inhibits the reaction [the compound results in increased phosphorylation of MAPK1 protein] (PMID 26006730)
- EGFR mutant form inhibits the reaction [the compound results in increased phosphorylation of MAPK3 protein] (PMID 26006730)
- GPER1 protein affects the reaction [[the compound Chloride results in increased abundance of the compound] which results in increased phosphorylation of EGFR protein] (PMID 31468104)
- RTKI cpd inhibits the reaction [the compound results in increased activity of EGFR protein] (PMID 25343777)
- RTKI cpd inhibits the reaction [the compound results in increased phosphorylation of EGFR protein] (PMID 26514923)
- [the compound Chloride results in increased abundance of the compound] which results in decreased expression of EGR1 mRNA (PMID 35301059)
- [the compound Chloride results in increased abundance of the compound] which results in increased expression of EGR1 mRNA (PMID 36602393)
- [the compound Chloride results in increased abundance of the compound] which results in decreased expression of EGR2 mRNA (PMID 35301059)
- [the compound Chloride results in increased abundance of the compound] which results in decreased expression of EGR3 mRNA (PMID 35301059)
- the compound inhibits the reaction [Fulvestrant results in decreased expression of EGR3 mRNA] (PMID 31646340)
- [the compound Chloride results in increased abundance of the compound] which results in decreased expression of EHD2 mRNA (PMID 35301059)
- [the compound Chloride results in increased abundance of the compound] which results in decreased expression of EHD3 mRNA (PMID 35301059)
- [the compound Chloride results in increased abundance of the compound] which results in increased expression of EHD4 mRNA (PMID 35301059)
- [the compound Chloride results in increased abundance of the compound] which results in increased expression of EID1 mRNA (PMID 35301059)
- 2-bromopalmitate inhibits the reaction [[the compound Chloride results in increased abundance of the compound] which results in increased palmitoylation of EIF1 protein] (PMID 38195004)
- [the compound Chloride results in increased abundance of the compound] which results in increased palmitoylation of EIF1 protein (PMID 38195004)
- [the compound Chloride results in increased abundance of the compound] which results in decreased expression of EIF1B protein (PMID 33040242)
- 7-methyl-5-(1-((3-(trifluoromethyl)phenyl)acetyl)-2,3-dihydro-1H-indol-5-yl)-7H-pyrrolo(2,3-d)pyrimidin-4-amine inhibits the reaction [[the compound Chloride results in increased abundance of the compound] which results in increased expression of EIF2AK3 mRNA] (PMID 37300869)
- 7-methyl-5-(1-((3-(trifluoromethyl)phenyl)acetyl)-2,3-dihydro-1H-indol-5-yl)-7H-pyrrolo(2,3-d)pyrimidin-4-amine inhibits the reaction [[the compound Chloride results in increased abundance of the compound] which results in increased phosphorylation of EIF2AK3 protein] (PMID 37300854, 37300869)
- Acetylcysteine inhibits the reaction [[the compound Chloride results in increased abundance of the compound] which results in increased expression of EIF2AK3 mRNA] (PMID 37300869)
- Acetylcysteine inhibits the reaction [[the compound Chloride results in increased abundance of the compound] which results in increased phosphorylation of EIF2AK3 protein] (PMID 37300854, 37300869)
- [the compound Chloride results in increased abundance of the compound] which results in increased expression of EIF2AK3 mRNA (PMID 37300869)
- [the compound Chloride results in increased abundance of the compound] which results in increased phosphorylation of EIF2AK3 protein (PMID 37300854, 37300869)
- [the compound Chloride results in increased abundance of the compound] which results in increased expression of EIF2S1 mRNA (PMID 35301059)
- [the compound Chloride results in increased abundance of the compound] which results in increased phosphorylation of EIF2S1 protein (PMID 37300854)
- [the compound Chloride results in increased abundance of the compound] which results in increased expression of EIF2S2 mRNA (PMID 35301059)
- [the compound Chloride results in increased abundance of the compound] which results in increased expression of EIF3F mRNA (PMID 35301059)
- [the compound Chloride results in increased abundance of the compound] which results in increased expression of EIF3I mRNA (PMID 35301059)
- [the compound Chloride results in increased abundance of the compound] which results in increased expression of EIF3K mRNA (PMID 35301059)
- 2-bromopalmitate inhibits the reaction [[the compound Chloride results in increased abundance of the compound] which results in increased palmitoylation of EIF3L protein] (PMID 38195004)
- [the compound Chloride results in increased abundance of the compound] which results in increased palmitoylation of EIF3L protein (PMID 38195004)
- [the compound Chloride results in increased abundance of the compound] which results in increased expression of EIF3M mRNA (PMID 35301059)
- 2-bromopalmitate inhibits the reaction [[the compound Chloride results in increased abundance of the compound] which results in increased palmitoylation of EIF4A1 protein] (PMID 38195004)
- [the compound Chloride results in increased abundance of the compound] which results in increased palmitoylation of EIF4A1 protein (PMID 38195004)
- [the compound Chloride results in increased abundance of the compound] which results in decreased expression of EIF4EBP2 mRNA (PMID 35301059)
- [the compound Chloride results in increased abundance of the compound] which results in decreased expression of EIF4G3 mRNA (PMID 35301059)
- 2-bromopalmitate inhibits the reaction [[the compound Chloride results in increased abundance of the compound] which results in increased palmitoylation of EIF5A protein] (PMID 38195004)
- [the compound Chloride results in increased abundance of the compound] which results in increased palmitoylation of EIF5A protein (PMID 38195004)
- 2-bromopalmitate inhibits the reaction [[the compound Chloride results in increased abundance of the compound] which results in increased palmitoylation of EIF6 protein] (PMID 38195004)
- [the compound Chloride results in increased abundance of the compound] which results in increased palmitoylation of EIF6 protein (PMID 38195004)
- [the compound Chloride results in increased abundance of the compound] which results in decreased expression of ELF4 mRNA (PMID 35301059)
- [the compound Chloride results in increased abundance of the compound] which results in decreased expression of ELK1 mRNA (PMID 35301059)
- [the compound Chloride results in increased abundance of the compound] which results in decreased expression of ELK4 mRNA (PMID 35301059)
- [the compound Chloride results in increased abundance of the compound] which results in increased expression of ELN mRNA (PMID 35301059)
- [the compound Chloride results in increased abundance of the compound] which results in increased expression of ELOF1 mRNA (PMID 35301059)
- 2-bromopalmitate inhibits the reaction [[the compound Chloride results in increased abundance of the compound] which results in increased palmitoylation of ELOVL1 protein] (PMID 38195004)
- [the compound Chloride results in increased abundance of the compound] which results in increased palmitoylation of ELOVL1 protein (PMID 38195004)
- 2-bromopalmitate inhibits the reaction [[the compound Chloride results in increased abundance of the compound] which results in increased palmitoylation of ELOVL5 protein] (PMID 38195004)
- [the compound Chloride results in increased abundance of the compound] which results in increased palmitoylation of ELOVL5 protein (PMID 38195004)
- [the compound Chloride results in increased abundance of the compound] which results in increased expression of ELP5 mRNA (PMID 35301059)
- [the compound Chloride results in increased abundance of the compound] which results in decreased expression of ELSPBP1 mRNA (PMID 35301059)
- [the compound Chloride results in increased abundance of the compound] which results in increased expression of EMC8 mRNA (PMID 35301059)
- [the compound Chloride results in increased abundance of the compound] which results in decreased expression of EMCN mRNA (PMID 35301059)
- [the compound Chloride results in increased abundance of the compound] which results in decreased expression of EMD mRNA (PMID 35301059)
- [the compound Chloride results in increased abundance of the compound] which results in increased expression of EMG1 mRNA (PMID 35301059)
- 2-bromopalmitate inhibits the reaction [[the compound Chloride results in increased abundance of the compound] which results in increased palmitoylation of EMILIN1 protein] (PMID 38195004)
- [the compound Chloride results in increased abundance of the compound] which results in increased palmitoylation of EMILIN1 protein (PMID 38195004)
- [the compound Chloride results in increased abundance of the compound] which results in increased expression of EML1 mRNA (PMID 35301059)
- [the compound Chloride results in increased abundance of the compound] which results in decreased expression of EMP1 mRNA (PMID 29741670)
- [the compound Chloride results in increased abundance of the compound] which results in increased expression of EMP1 mRNA (PMID 31738976)
- [the compound Chloride results in increased abundance of the compound] which results in decreased expression of EMP2 mRNA (PMID 35301059)
- [the compound Chloride results in increased abundance of the compound] which results in decreased expression of EMSY mRNA (PMID 35301059)
- [the compound Chloride results in increased abundance of the compound] which results in increased expression of ENC1 mRNA (PMID 35301059)
- [the compound Chloride results in increased abundance of the compound] which results in decreased expression of ENDOU mRNA (PMID 35301059)
- 2-bromopalmitate inhibits the reaction [[the compound Chloride results in increased abundance of the compound] which results in increased palmitoylation of ENG protein] (PMID 38195004)
- [the compound Chloride results in increased abundance of the compound] which results in decreased expression of ENG mRNA (PMID 35301059)
- [the compound Chloride results in increased abundance of the compound] which results in increased palmitoylation of ENG protein (PMID 38195004)
- the compound inhibits the reaction [Oxygen deficiency results in increased expression of ENO1 mRNA] (PMID 10866824)
- the compound results in increased expression of and results in increased secretion of ENO1 protein (PMID 26259607)
- 2-bromopalmitate inhibits the reaction [[the compound Chloride results in increased abundance of the compound] which results in increased palmitoylation of ENPP2 protein] (PMID 38195004)

Compound: Cadmium (MeSH D002104)
